Regulated operon: yvhJ
Species: Bacillus subtilis 168
Database: DBTBS 4.1

Genes
Genes Synonyms Direction Genome position Function COG ID
yvhJ
+ 3647406..3648581 COG1316K

Operon evidence: Genome analysis; downstream genes are on the opposite strand
Reference: Soldo B, et al. (1996), Genbank U56901

Promoters

No Data

Terminator

Terminator sequence Absolute position Position from stop codon Free energy [kcal/mol] Downstream of
AAAAATGCCCGGTCCTTTTAGAGGATCGGGCATTTTTGCGCAGAAAA
     >>>>>>>>>>>>   <<<<<<<<<<<<
3648586..3648612
5..31
-22.9
yvhJ
AAAAAAACTCCGGCACATAAGCCGGAGTTTTTAATTCCTTTT
       >>>>>>>      <<<<<<<
3648631..3648650
50..69
-15.0
yvhJ
